MNXR101197: Lysophospholipase (18:1(11Z))

Reaction: glycerophosphatidylethanolamine (MNXM1364224) + (9Z)-octadecenoate (MNXM1364393) = 1-Acyl-sn-glycero-3-phosphoethanolamine (18:1(11Z)) (MNXM145879) + H2O (WATER)
Not balanced or not checked.
Compounds:
- glycerophosphatidylethanolamine (MNXM1364224; chebi:52330), C5H14NO6P, charge 0, SMILES NCCOP(=O)(O)OCC(O)CO
- (9Z)-octadecenoate (MNXM1364393; chebi:30823), C18H33O2, charge -1, SMILES CCCCCCCC/C=C\CCCCCCCC(=O)[O-]
- 1-Acyl-sn-glycero-3-phosphoethanolamine (18:1(11Z)) (MNXM145879; biggM:1agpe18111Z)
- H2O (WATER; mnx:WATER), H2O, charge 0, SMILES [H]O[H]

The same reaction in each source database:
- BiGG LPLPS1AGPE18111Z (Lysophospholipase (18:1(11Z))): Sn-Glycero-3-phosphoethanolamine + H+ + Octadecenoate (n-C18:1) = H2O H2O + 1-Acyl-sn-glycero-3-phosphoethanolamine (18:1(11Z))
